Pathway figure: Priming and activation of the NLRP3 inflammasome
Paper: Stress-induced neuroinflammatory priming: A liability factor in the etiology of psychiatric disorders. Matthew G. Frank, et al. Neurobiol Stress. 2016 Oct;4:62-70. PMC5146200, F1
Automatic matches of the figure's words to Homo sapiens gene names (unchecked): TLR4, HMGB1, NLRP3

Caption: Priming and activation of the NLRP3 inflammasome. The canonical pathway of NLRP3 inflammasome activation is thought to require a two-step process. An initial priming step involves signaling through pattern recognition receptors such as TLR4 and subsequent activation of NF-kB, which then drives transcription of NLRP3. Once NLRP3 mRNA/protein is increased to a critical threshold, the cell is considered primed, but pro-inflammatory cytokine output is not increased. Upon exposure to a second activating signal such as ATP, NLRP3 forms a complex with ASC. This complex recruits pro-caspase-1, which is then converted to mature caspase-1. Caspase-1 is the rate-limiting enzyme in the conversion of pro-IL-1β to mature IL-1β. Once formed, mature IL-1β is then released via an unconventional pathway independent of the Golgi apparatus. Abbreviations: HMGB-1 (high mobility group box-1); NLRP3 (nucleotide-binding domain and leucine-rich repeat containing family, pyrin domain containing 3); TLR4 (Toll-like receptor 4); NF-κB (nuclear factor of kappa light polypeptide gene enhancer in B-cells); ATP (adenosine triphosphate); P2X7R (purinergic receptor P2X, ligand gated ion channel, 7); ASC (apoptosis-associated speck-like protein containing a caspase recruitment domain); IL (interleukin).
